Protein complexes predicted from mass spectrometry experiments, hu.MAP 3.0, confidence level 3 of 6 (1 is the highest)
Organism: Homo sapiens

Complex 08921.1: TBC1D4, TBC1D1
Complex 08922.1: DIAPH1, DCAF7, DYRK1A, SOWAHA, SOWAHC, C10orf71, KIF21A, ZNF503, HIPK2, C16orf95, ZNF703, FAM53C, DYRK1B
Complex 08923.1: PTPN13, GALNT3, DDX60L, DZIP1, ZCCHC10
Complex 08924.1: HSPD1, NIPSNAP1
Complex 08925.1: PIAS2, FGF12, RTF1, GPATCH2
Complex 08926.1: VWA1, CDCP1
Complex 08927.1: POC5, HOOK2
Complex 08928.1: JCHAIN, PIGR, LYZ, C6orf58, C10orf53, FRMD1, ZNF491, MUC7, ZG16B
Complex 08929.1: NBAS, SNAP23, GOSR2, STX16, BET1, STX7, YKT6, ZW10, STX6, STX10, VAMP4, VAMP5, GOSR1, SNAP29, NSF, VAMP7, PTTG1IP, NAPA, VAMP2, STX4, BNIP1, STX5, STX3, PTPRCAP, VAMP3, STX1A, CLEC12A, SNAP47, STXBP5, RINT1, STX12, STXBP6, SCFD2, SCFD1, VTI1A, NAPG, VAMP8, NAPB, VPS45, USE1, STX18, VTI1B, C19orf25, STX8
Complex 08930.1: LRBA, INF2, PARP14, TSTD2, BBS10, PHLDA1, PALLD, EIF2A, ARHGEF4, PSD3
Complex 08931.1: DDX51, NSD1
Complex 08932.1: ERP29, DPEP2, DPEP3
Complex 08933.1: HS3ST1, ST8SIA2
Complex 08934.1: HCCS, CLRN3, ARMCX3
Complex 08935.1: CFAP58, ELOA2
Complex 08936.1: BTAF1, GSDME, RANBP6, SPN, PEX19, EIF2B2, KNTC1, MIGA1, HOOK2, IPO9, XPO4, FAM114A2, DIAPH3
Complex 08937.1: WDPCP, OSBPL9, FUZ, OSBPL11
Complex 08938.1: CRELD1, MGST2
Complex 08939.1: ENTREP1, KCNG1, RHBDD3
Complex 08940.1: ADCYAP1, MGAT4C, PCSK1N
Complex 08941.1: A6NDJ8, TGFA, RAB34, RAB4A, RAB5A, RAB6A, GDI1, RABIF, GDI2, RAB5C, RAB7A, RAB9A, RAB13, RAB8A, RAB4B, RAB5B, RAB10, RAB14, RAB1A, RAB31, RAB32, RAB35, RAB12, RAB2B, RAB24, RAB33B, RAB1B, RAB22A
Complex 08942.1: EEF2K, FKBP6, OSBP, CDC37L1, OSBP2
Complex 08943.1: ZNF609, CEP104, LOXL4
Complex 08944.1: GNS, ENGASE, FBXO3, POLDIP2
Complex 08945.1: GAS7, FCHSD1, NCKIPSD
Complex 08946.1: SERPINF1, ZNF296, L3MBTL2
Complex 08947.1: PRPF40A, RBM25, JMJD6, PRPF38A, PUF60
Complex 08948.1: ASAP2, NKX2-5, ARHGAP27, ARHGAP12, SHANK3, PRR12
Complex 08949.1: MAPK3, MAPK1, DHPS, PTPRR, RPS6KA2
Complex 08950.1: YLPM1, HNRNPK, RBM6, RBM3, KHDRBS1, ZNF638, RBM12B, PPHLN1, NCOA5, KLF13
Complex 08951.1: KCTD10, MYO5B
Complex 08952.1: EI24, RPN2, TM9SF4, TM9SF3, TMEM161A
Complex 08953.1: IFNGR1, RHOU
Complex 08954.1: TMSB10, TNRC6C, NR2E1
Complex 08955.1: BMP10, HMG20A, SFMBT1
Complex 08956.1: SGSH, INSL4, ZFAND2A, TESC
Complex 08957.1: TMEM131L, LRP6, ITGA2, ITGA6, ITGA3, CACNA2D1, CANT1, CNNM2
Complex 08958.1: OSMR, KCNJ15
Complex 08959.1: ARHGEF4, DHDH
Complex 08960.1: GNAT3, RAB5C
